Organism: Salmonella enteritidis PT4 (strain P125109)

Sub-pathway: (R)-lactate from methylglyoxal
Step 2 of 2: Hydroxyacylglutathione hydrolase, gene gloB (SEN0263), UniProt B5R447, EC 3.1.2.6
  an S-(2-hydroxyacyl)glutathione + H2O = a 2-hydroxy carboxylate + glutathione + H(+) [RHEA:21864]
  Cofactors: Zn(2+)
  Function: Thiolesterase that catalyzes the hydrolysis of S-D-lactoyl-glutathione to form glutathione and D-lactic acid.
  Evidence for the pathway: by sequence model

Pathway: methylglyoxal degradation (secondary metabolite metabolism) in Salmonella enteritidis PT4 (strain P125109).
